# non-lysosomal glucosylceramidase
KEGG ortholog K17108
Symbol: GBA2
EC: 3.2.1.45

## Reactions catalysed
* Glucosylceramide + H2O <=> D-Glucose + N-Acylsphingosine (R01498)
* D-Glucosylsphingosine + H2O <=> D-Glucose + Sphingosine (R13178)

## Pathways
* Other glycan degradation (map00511)
* Sphingolipid metabolism (map00600)
* Metabolic pathways (map01100)
* Cornified envelope formation (map04382)

## Diseases
* Hereditary spastic paraplegia (H00266)

## Functional classification
* Enzymes > 3. Hydrolases > 3.2  Glycosylases > 3.2.1  Glycosidases, i.e. enzymes that hydrolyse O- and S-glycosyl compounds > 3.2.1.45  glucosylceramidase

## Genes in model organisms
* Homo sapiens (human): GBA2
* Mus musculus (house mouse): Gba2
* Drosophila melanogaster (fruit fly): CG33090
* Caenorhabditis elegans (nematode): R08F11.1, hpo-13
* Arabidopsis thaliana (thale cress): AT1G33700, AT3G24180, AT4G10060, AT5G49900
* Rattus norvegicus (rat): Gba2
* Danio rerio (zebrafish): gba2
* Oryza sativa japonica (Japanese rice): 4344485, 4348876, 4350171, 9268048
* Synechocystis sp. PCC 6803: sll1775

## Cross-references
* GO: 0004348
* CAZy: GH116

## References
* Matern H et al. Molecular cloning and expression of human bile acid beta-glucosidase. J Biol Chem 276:37929-33 (2001) doi:10.1074/jbc.M104290200
* Boot RG et al. Identification of the non-lysosomal glucosylceramidase as beta-glucosidase 2. J Biol Chem 282:1305-12 (2007) doi:10.1074/jbc.M610544200
